Dyrk1b (MGI:MGI:1330302)
GO-CAM causal activity model. Organism: Mus musculus.

Annotated activities:
- Dyrk1b acts causally upstream of or within myoblast fusion [PMID 12902328]